Pathway: ergot alkaloid biosynthesis
Organism: Claviceps fusiformis (Ergot fungus)

Class: Alkaloid biosynthesis

Member: Tryptophan dimethylallyltransferase, gene dmaW, UniProt Q12594, EC 2.5.1.34
  dimethylallyl diphosphate + L-tryptophan = 4-(3-methylbut-2-enyl)-L-tryptophan + diphosphate [RHEA:14173] PMID:1605639, PMID:7488077
  Evidence for the pathway: experimental (PMID:1605639, PMID:7488077)
Member: Catalase easC, gene easC, UniProt A8C7R6, EC 1.11.-.-
  Cofactors: heme
  Function: Catalase; part of the gene cluster that mediates the biosynthesis of fungal ergot alkaloid (PubMed:17720822). DmaW catalyzes the first step of ergot alkaloid biosynthesis by condensing dimethylallyl diphosphate (DMAP) and tryptophan to form 4-dimethylallyl-L-tryptophan (By similarity). The second step is catalyzed by the methyltransferase easF that methylates 4-dimethylallyl-L-tryptophan in the presence of S-adenosyl-L-methionine, resulting in the formation of 4-dimethylallyl-L-abrine (By similarity). The catalase easC and the FAD-dependent oxidoreductase easE then transform 4-dimethylallyl-L-abrine to chanoclavine-I which is further oxidized by easD in the presence of NAD(+), resulting in the formation of chanoclavine-I aldehyde (By similarity). Agroclavine dehydrogenase easG then mediates the conversion of chanoclavine-I aldehyde to agroclavine via a non-enzymatic adduct reaction: the substrate is an iminium intermediate that is formed spontaneously from chanoclavine-I aldehyde in the presence of glutathione (By similarity). Further conversion of agroclavine to paspalic acid is a two-step process involving oxidation of agroclavine to elymoclavine and of elymoclavine to paspalic acid, the second step being performed by the elymoclavine oxidase cloA (PubMed:17720822). However, cloA does not encode a functional enzyme indicating that C.fusiformis terminates its ergot alkaloid pathway at elymoclavine (PubMed:17720822).
  Evidence for the pathway: curator inference (PMID:17720822)
Member: Chanoclavine-I dehydrogenase easD, gene easD, UniProt A8C7R7, EC 1.1.1.332
  chanoclavine-I + NAD(+) = chanoclavine-I aldehyde + NADH + H(+) [RHEA:33891]
  Function: Chanoclavine-I dehydrogenase; part of the gene cluster that mediates the biosynthesis of fungal ergot alkaloid (PubMed:17720822). DmaW catalyzes the first step of ergot alkaloid biosynthesis by condensing dimethylallyl diphosphate (DMAP) and tryptophan to form 4-dimethylallyl-L-tryptophan (By similarity). The second step is catalyzed by the methyltransferase easF that methylates 4-dimethylallyl-L-tryptophan in the presence of S-adenosyl-L-methionine, resulting in the formation of 4-dimethylallyl-L-abrine (By similarity). The catalase easC and the FAD-dependent oxidoreductase easE then transform 4-dimethylallyl-L-abrine to chanoclavine-I which is further oxidized by easD in the presence of NAD(+), resulting in the formation of chanoclavine-I aldehyde (By similarity). Agroclavine dehydrogenase easG then mediates the conversion of chanoclavine-I aldehyde to agroclavine via a non-enzymatic adduct reaction: the substrate is an iminium intermediate that is formed spontaneously from chanoclavine-I aldehyde in the presence of glutathione (By similarity). Further conversion of agroclavine to paspalic acid is a two-step process involving oxidation of agroclavine to elymoclavine and of elymoclavine to paspalic acid, the second step being performed by the elymoclavine oxidase cloA (PubMed:17720822). However, cloA does not encode a functional enzyme indicating that C.fusiformis terminates its ergot alkaloid pathway at elymoclavine (PubMed:17720822).
  Evidence for the pathway: curator inference (PMID:17720822)
Member: FAD-linked oxidoreductase easE, gene easE, UniProt A8C7R9, EC 1.-.-.-
  Cofactors: FAD
  Function: FAD-linked oxidoreductase; part of the gene cluster that mediates the biosynthesis of fungal ergot alkaloid (PubMed:17720822). DmaW catalyzes the first step of ergot alkaloid biosynthesis by condensing dimethylallyl diphosphate (DMAP) and tryptophan to form 4-dimethylallyl-L-tryptophan (By similarity). The second step is catalyzed by the methyltransferase easF that methylates 4-dimethylallyl-L-tryptophan in the presence of S-adenosyl-L-methionine, resulting in the formation of 4-dimethylallyl-L-abrine (By similarity). The catalase easC and the FAD-dependent oxidoreductase easE then transform 4-dimethylallyl-L-abrine to chanoclavine-I which is further oxidized by easD in the presence of NAD(+), resulting in the formation of chanoclavine-I aldehyde (By similarity). Agroclavine dehydrogenase easG then mediates the conversion of chanoclavine-I aldehyde to agroclavine via a non-enzymatic adduct reaction: the substrate is an iminium intermediate that is formed spontaneously from chanoclavine-I aldehyde in the presence of glutathione (By similarity). Further conversion of agroclavine to paspalic acid is a two-step process involving oxidation of agroclavine to elymoclavine and of elymoclavine to paspalic acid, the second step being performed by the elymoclavine oxidase cloA (PubMed:17720822). However, cloA does not encode a functional enzyme indicating that C.fusiformis terminates its ergot alkaloid pathway at elymoclavine (PubMed:17720822).
  Evidence for the pathway: curator inference (PMID:17720822)
Member: 4-dimethylallyltryptophan N-methyltransferase easF, gene easF, UniProt A8C7S0, EC 2.1.1.261
  4-(3-methylbut-2-enyl)-L-tryptophan + S-adenosyl-L-methionine = 4-(3-methylbut-2-enyl)-L-abrine + S-adenosyl-L-homocysteine + H(+) [RHEA:34435]
  Evidence for the pathway: curator inference (PMID:17720822)
Member: Agroclavine dehydrogenase, gene easG, UniProt A8C7S1, EC 1.5.1.46
  agroclavine + NADP(+) = didehydroagroclavine + NADPH + H(+) [RHEA:34059]
  Function: Agroclavine dehydrogenase; part of the gene cluster that mediates the biosynthesis of fungal ergot alkaloid ergovaline, the predominant ergopeptine product in E.festucae var. lolii (PubMed:17720822). DmaW catalyzes the first step of ergot alkaloid biosynthesis by condensing dimethylallyl diphosphate (DMAP) and tryptophan to form 4-dimethylallyl-L-tryptophan (By similarity). The second step is catalyzed by the methyltransferase easF that methylates 4-dimethylallyl-L-tryptophan in the presence of S-adenosyl-L-methionine, resulting in the formation of 4-dimethylallyl-L-abrine (By similarity). The catalase easC and the FAD-dependent oxidoreductase easE then transform 4-dimethylallyl-L-abrine to chanoclavine-I which is further oxidized by easD in the presence of NAD(+), resulting in the formation of chanoclavine-I aldehyde (By similarity). Agroclavine dehydrogenase easG then mediates the conversion of chanoclavine-I aldehyde to agroclavine via a non-enzymatic adduct reaction: the substrate is an iminium intermediate that is formed spontaneously from chanoclavine-I aldehyde in the presence of glutathione (By similarity). Further conversion of agroclavine to paspalic acid is a two-step process involving oxidation of agroclavine to elymoclavine and of elymoclavine to paspalic acid, the second step being performed by the elymoclavine oxidase cloA (PubMed:17720822). However, cloA does not encode a functional enzyme indicating that C.fusiformis terminates its ergot alkaloid pathway at elymoclavine (PubMed:17720822).
  Evidence for the pathway: curator inference (PMID:17720822)
